MNXR178774: TRANS-RXNAVI-26433.ce.brachyexp.CPD-9397_CPD-9397

Reaction: yersiniose A (MNXM89257) [side 1] = yersiniose A (MNXM89257) [side 2]
Mass and charge balanced. Transport between compartments.
Compounds:
- yersiniose A (MNXM89257; metacycM:CPD-9397), C8H16O5, charge 0, SMILES C[C@@H](O)[C@@]1(O)C[C@@H](O)[C@H](O)O[C@@H]1C

The same reaction in each source database:
- ModelSEED rxn29442 (TRANS-RXNAVI-26433.ce.brachyexp.CPD-9397_CPD-9397): (3,6-dideoxy-4-C-(1-hydroxyethyl)-D-xylo-hexose [outside] = (3,6-dideoxy-4-C-(1-hydroxyethyl)-D-xylo-hexose [inside]
